A KEGG ortholog group

## Diseases
* Warburg micro syndrome (H00792)

## Functional classification
* KEGG Orthology (KO) > Brite Hierarchies > Protein families: genetic information processing > Membrane trafficking
* Membrane trafficking > Endoplasmic reticulum (ER) - Golgi transport > Forward pathways > Rab associated proteins

The ortholog described above: TBC1 domain family member 20
KEGG ortholog K20372
Symbol: TBC1D20, GYP8

## Genes in model organisms
* Homo sapiens (human): TBC1D20
* Mus musculus (house mouse): Tbc1d20
* Drosophila melanogaster (fruit fly): CG17883
* Caenorhabditis elegans (nematode): tbc-20
* Saccharomyces cerevisiae (budding yeast): GYP8
* Rattus norvegicus (rat): Tbc1d20
* Danio rerio (zebrafish): zgc:63863, tbc1d20
* Schizosaccharomyces pombe (fission yeast): gyp10

## Cross-references
* COG: COG5210
* GO: 0005096 0017137

## References
* Ishibashi K et al. Identification and characterization of a novel Tre-2/Bub2/Cdc16 (TBC) protein that possesses Rab3A-GAP activity. Genes Cells 14:41-52 (2009) doi:10.1111/j.1365-2443.2008.01251.x
